Metabolism of steroids

Organism: Homo sapiens
Source: Reactome R-HSA-8957322; GO: steroid metabolic process (GO:0008202)

Steroids, defined by a four-ring cyclopenta[a]phenanthrene carbon skeleton, include cholesterol and bile acids and salts, steroid hormones, and vitamin D, three groups of molecules synthesized from it. In this module, pathways for the synthesis of cholesterol from HMG-CoA (hydroxymethylglutaryl-coenzyme A) (Russell 1992), and for its conversion to bile acids and salts (Russell 2003), steroid hormones (Payne & Hales 2004), and vitamin D (Dusso et al. 2005) are annotated, together with the SREBP-mediated regulatory process that normally links the rate of cholesterol synthesis to levels of cellular cholesterol (Brown & Goldstein 2009).
PMID: 15951480, 12543708, 18974038, 15583024, 1390320

Parent pathway: Metabolism of lipids
Sub-pathways:
- Bile acid and bile salt metabolism
- Vitamin D (calciferol) metabolism
- Regulation of cholesterol biosynthesis by SREBP (SREBF)
- Metabolism of steroid hormones
- Cholesterol biosynthesis

Genes (sub-pathways included) (154): ABCB11, ABCC3, ACACA, ACACB, ACAT2, ACOT8, ACOX2, AKR1B1, AKR1B15, AKR1C1, AKR1C2, AKR1C3, AKR1C4, AKR1D1, ALB, AMACR, ARV1, BAAT, CARM1, CGA, CH25H, CHD9, CREBBP, CUBN, CYP11A1, CYP11B1, CYP11B2, CYP17A1, CYP19A1, CYP21A2, CYP24A1, CYP27A1, CYP27B1, CYP2R1, CYP39A1, CYP46A1, CYP51A1, CYP7A1, CYP7B1, CYP8B1, DHCR24, DHCR7, EBP, ELOVL6, FABP6, FASN, FDFT1, FDPS, FDX1, FDX2, FDXR, GC, GGPS1, GPAM, HELZ2, HMGCR, HMGCS1, HSD11B1, HSD11B2, HSD17B1, HSD17B11, HSD17B12, HSD17B14, HSD17B2, HSD17B3, HSD17B4, HSD17B7, HSD3B1, HSD3B2, HSD3B7, IDI1, IDI2, INSIG1, INSIG2, KPNB1, LBR, LDLRAP1, LGMN, LHB, LRP2, LSS, MBTPS1, MBTPS2, MED1, MSMO1, MTF1, MVD, MVK, NCOA1, NCOA2, NCOA6, NFYA, NFYB, NFYC, NR1H4, NSDHL, OSBP, OSBPL1A, OSBPL2, OSBPL3, OSBPL6, OSBPL7, OSBPL9, PIAS4, PLPP6, PMVK, POMC, PPARA, RAN, RXRA, SAR1B, SC5D, SCAP, SCD, SCP2, SEC23A, SEC24A, SEC24B, SEC24C, SEC24D, SERPINA6, SLC10A1, SLC10A2, SLC27A2, SLC27A5, SLC51A, SLC51B, SLCO1A2, SLCO1B1, SLCO1B3, SMARCD3, SP1, SQLE, SRD5A1, SRD5A2, SRD5A3, SREBF1, SREBF2, STAR, STARD3, STARD3NL, STARD4, STARD5, STARD6, STS, SUMO2, TBL1X, TBL1XR1, TGS1, TM7SF2, TSPO, TSPOAP1, UBE2I, VDR